SPAM1 (Homo sapiens): relations recorded in Comparative Toxicogenomics Database

SPAM1 is affected by 2,3,7,8-tetrachlorodibenzodioxine [PMID 21296121]; benzo[a]pyrene [PMID 27901495]; ethylparaben [PMID 37690743].